MNXR161382: Phospholipid: diacylglycerol acyltransferase (16:1(9Z)/16:1(9Z)/16:1(9Z))

Reaction: Phosphatidylethanolamine(18:0/16:1(9Z)) + 1,2-Diacyl-sn-glycerol (dihexadec-9-enoyl, n-C16:1) = Triacylglycerol (16:1(9Z)/16:1(9Z)/16:1(9Z)) + 1-octadecanoyl-sn-glycero-3-phosphoethanolamine
Not balanced or not checked.
Compounds:
- Phosphatidylethanolamine(18:0/16:1(9Z)) (MNXM1093868; biggM:pe1801619Z)
- 1,2-Diacyl-sn-glycerol (dihexadec-9-enoyl, n-C16:1) (MNXM3774; biggM:12dgr161), C35H64O5, charge 0, SMILES CCCCCCC=CCCCCCCCC(=O)OCC(CO)OC(=O)CCCCCCCC=CCCCCCC
- Triacylglycerol (16:1(9Z)/16:1(9Z)/16:1(9Z)) (MNXM1094195; biggM:tag1619Z1619Z1619Z)
- 1-octadecanoyl-sn-glycero-3-phosphoethanolamine (MNXM722840; chebi:75036), C23H48NO7P, charge 0, SMILES CCCCCCCCCCCCCCCCCC(=O)OC[C@@H](O)COP(=O)([O-])OCC[NH3+]

The same reaction in each source database:
- BiGG PLDAGAT_HDE_HDE_HDE_PE_12_c (Phospholipid: diacylglycerol acyltransferase (16:1(9Z)/16:1(9Z)/16:1(9Z))): 1-Acyl-sn-glycero-3-phosphoethanolamine (n-C18:0) + Triacylglycerol (16:1(9Z)/16:1(9Z)/16:1(9Z)) = 1,2-Diacyl-sn-glycerol (dihexadec-9-enoyl, n-C16:1) + Phosphatidylethanolamine(18:0/16:1(9Z))
